Arsenic (part 26 of 41)
Homo sapiens, Comparative Toxicogenomics Database, MeSH D001151

- CB-5083 promotes the reaction [Arsenic results in increased ubiquitination of PML protein] (PMID 36880596)
- ML-792 inhibits the reaction [Arsenic promotes the reaction [VCP protein binds to PML protein]] (PMID 36880596)
- RNF4 protein affects the reaction [Arsenic promotes the reaction [VCP protein binds to PML protein]] (PMID 36880596)
- RNF4 protein promotes the reaction [Arsenic results in increased degradation of PML protein] (PMID 18408734, 36880596)
- SENP1 protein inhibits the reaction [Arsenic promotes the reaction [SUMO1 protein binds to PML protein]] (PMID 36880596)
- SENP1 protein inhibits the reaction [Arsenic promotes the reaction [SUMO2 protein binds to PML protein]] (PMID 36880596)
- SENP1 protein inhibits the reaction [Arsenic results in increased ubiquitination of PML protein] (PMID 36880596)
- SENP1 protein inhibits the reaction [CB-5083 promotes the reaction [Arsenic promotes the reaction [SUMO1 protein binds to PML protein]]] (PMID 36880596)
- SENP1 protein inhibits the reaction [CB-5083 promotes the reaction [Arsenic promotes the reaction [SUMO2 protein binds to PML protein]]] (PMID 36880596)
- SENP1 protein inhibits the reaction [CB-5083 promotes the reaction [Arsenic results in increased ubiquitination of PML protein]] (PMID 36880596)
- TAK-243 inhibits the reaction [Arsenic promotes the reaction [VCP protein binds to PML protein]] (PMID 36880596)
- UBXN6 protein affects the reaction [Arsenic results in increased degradation of PML protein] (PMID 36880596)
- UFD1 protein affects the reaction [Arsenic results in increased degradation of PML protein] (PMID 36880596)
- USP2 protein inhibits the reaction [Arsenic results in increased ubiquitination of PML protein] (PMID 36880596)
- USP2 protein inhibits the reaction [CB-5083 promotes the reaction [Arsenic results in increased ubiquitination of PML protein]] (PMID 36880596)
- VCP protein affects the reaction [Arsenic results in increased degradation of PML protein] (PMID 36880596)
- [[sodium arsenite results in increased abundance of Arsenic] co-treated with [manganese chloride results in increased abundance of Manganese]] results in decreased expression of PNKP mRNA (PMID 39836092)
- [sodium arsenite results in increased abundance of Arsenic] which results in decreased expression of PNMA2 mRNA (PMID 39836092)
- [sodium arsenite results in increased abundance of Arsenic] which results in increased expression of PNN mRNA (PMID 39836092)
- [[sodium arsenite results in increased abundance of Arsenic] co-treated with [manganese chloride results in increased abundance of Manganese]] results in increased expression of PNO1 mRNA (PMID 39836092)
- [sodium arsenite results in increased abundance of Arsenic] which results in increased expression of PNO1 mRNA (PMID 39836092)
- PNP gene polymorphism affects the susceptibility to Arsenic (PMID 21605854)
- PNP gene polymorphism results in increased susceptibility to Arsenic (PMID 18414634)
- PNP gene SNP affects the metabolism of and affects the abundance of Arsenic (PMID 32452228)
- PNP gene SNP results in increased susceptibility to Arsenic (PMID 29323258)
- PNP protein results in increased reduction of Arsenic (PMID 18414634)
- [[sodium arsenite results in increased abundance of Arsenic] co-treated with [manganese chloride results in increased abundance of Manganese]] results in increased expression of PNP mRNA (PMID 39836092)
- [sodium arsenite results in increased abundance of Arsenic] which results in increased expression of PNP mRNA (PMID 39836092)
- [sodium arsenite results in increased abundance of Arsenic] which results in increased expression of PNPLA8 mRNA (PMID 39836092)
- [sodium arsenite results in increased abundance of Arsenic] which results in increased expression of PNPO mRNA (PMID 39836092)
- [[sodium arsenite results in increased abundance of Arsenic] co-treated with [manganese chloride results in increased abundance of Manganese]] results in increased expression of PNPT1 mRNA (PMID 39836092)
- [sodium arsenite results in increased abundance of Arsenic] which results in increased expression of PNPT1 mRNA (PMID 39836092)
- [[sodium arsenite results in increased abundance of Arsenic] co-treated with [manganese chloride results in increased abundance of Manganese]] results in decreased expression of POC1A mRNA (PMID 39836092)
- [sodium arsenite results in increased abundance of Arsenic] which results in decreased expression of POC1A mRNA (PMID 39836092)
- [[sodium arsenite results in increased abundance of Arsenic] co-treated with [manganese chloride results in increased abundance of Manganese]] results in decreased expression of PODXL mRNA (PMID 39836092)
- [sodium arsenite results in increased abundance of Arsenic] which results in decreased expression of PODXL mRNA (PMID 39836092)
- [[sodium arsenite results in increased abundance of Arsenic] co-treated with [manganese chloride results in increased abundance of Manganese]] results in increased expression of POGLUT1 mRNA (PMID 39836092)
- [sodium arsenite results in increased abundance of Arsenic] which results in decreased expression of POGZ mRNA (PMID 39836092)
- [[sodium arsenite results in increased abundance of Arsenic] co-treated with [manganese chloride results in increased abundance of Manganese]] results in decreased expression of POLA1 mRNA (PMID 39836092)
- [sodium arsenite results in increased abundance of Arsenic] which results in decreased expression of POLA1 mRNA (PMID 39836092)
- [sodium arsenite results in increased abundance of Arsenic] which results in decreased expression of POLA2 mRNA (PMID 39836092)
- Curcumin inhibits the reaction [Arsenic results in decreased expression of POLB mRNA] (PMID 21332098)
- Curcumin inhibits the reaction [Arsenic results in decreased expression of POLB protein] (PMID 21332098)
- [sodium arsenite results in increased abundance of Arsenic] which results in decreased expression of POLE mRNA (PMID 39836092)
- [[sodium arsenite results in increased abundance of Arsenic] co-treated with [manganese chloride results in increased abundance of Manganese]] results in increased expression of POLE3 mRNA (PMID 39836092)
- [sodium arsenite results in increased abundance of Arsenic] which results in decreased expression of POLG2 mRNA (PMID 39836092)
- [[sodium arsenite results in increased abundance of Arsenic] co-treated with [manganese chloride results in increased abundance of Manganese]] results in decreased expression of POLH mRNA (PMID 39836092)
- [sodium arsenite results in increased abundance of Arsenic] which results in decreased expression of POLH mRNA (PMID 39836092)
- [sodium arsenite results in increased abundance of Arsenic] which results in increased expression of POLR1B mRNA (PMID 39836092)
- [sodium arsenite results in increased abundance of Arsenic] which results in increased expression of POLR1E mRNA (PMID 39836092)
- [[sodium arsenite results in increased abundance of Arsenic] co-treated with [manganese chloride results in increased abundance of Manganese]] results in increased expression of POLR1F mRNA (PMID 39836092)
- [sodium arsenite results in increased abundance of Arsenic] which results in increased expression of POLR1F mRNA (PMID 39836092)
- [[sodium arsenite results in increased abundance of Arsenic] co-treated with [manganese chloride results in increased abundance of Manganese]] results in increased expression of POLR1G mRNA (PMID 39836092)
- [sodium arsenite results in increased abundance of Arsenic] which results in increased expression of POLR1G mRNA (PMID 39836092)
- [[sodium arsenite results in increased abundance of Arsenic] co-treated with [manganese chloride results in increased abundance of Manganese]] results in increased expression of POLR1H mRNA (PMID 39836092)
- [sodium arsenite results in increased abundance of Arsenic] which results in increased expression of POLR1H mRNA (PMID 39836092)
- [sodium arsenite results in increased abundance of Arsenic] which results in decreased expression of POLR2A mRNA (PMID 39836092)
- [[sodium arsenite results in increased abundance of Arsenic] co-treated with [manganese chloride results in increased abundance of Manganese]] results in increased expression of POLR2C mRNA (PMID 39836092)
- [sodium arsenite results in increased abundance of Arsenic] which results in increased expression of POLR2C mRNA (PMID 39836092)
- [sodium arsenite results in increased abundance of Arsenic] which results in decreased expression of POLR2G mRNA (PMID 39836092)
- [sodium arsenite results in increased abundance of Arsenic] which results in increased expression of POLR2I mRNA (PMID 39836092)
- [sodium arsenite results in increased abundance of Arsenic] which results in decreased expression of POLR2J4 mRNA (PMID 39836092)
- [sodium arsenite results in increased abundance of Arsenic] which results in increased expression of POLR2K mRNA (PMID 39836092)
- [[sodium arsenite results in increased abundance of Arsenic] co-treated with [manganese chloride results in increased abundance of Manganese]] results in increased expression of POLR3D mRNA (PMID 39836092)
- [sodium arsenite results in increased abundance of Arsenic] which results in increased expression of POLR3D mRNA (PMID 39836092)
- [[sodium arsenite results in increased abundance of Arsenic] co-treated with [manganese chloride results in increased abundance of Manganese]] results in increased expression of POLR3E mRNA (PMID 39836092)
- [sodium arsenite results in increased abundance of Arsenic] which results in increased expression of POLR3E mRNA (PMID 39836092)
- [[sodium arsenite results in increased abundance of Arsenic] co-treated with [manganese chloride results in increased abundance of Manganese]] results in increased expression of POLR3F mRNA (PMID 39836092)
- [sodium arsenite results in increased abundance of Arsenic] which results in increased expression of POLR3F mRNA (PMID 39836092)
- [[sodium arsenite results in increased abundance of Arsenic] co-treated with [manganese chloride results in increased abundance of Manganese]] results in increased expression of POLR3G mRNA (PMID 39836092)
- [sodium arsenite results in increased abundance of Arsenic] which results in increased expression of POLR3G mRNA (PMID 39836092)
- [sodium arsenite results in increased abundance of Arsenic] which results in increased expression of POM121 mRNA (PMID 39836092)
- [sodium arsenite results in increased abundance of Arsenic] which results in increased expression of POM121C mRNA (PMID 39836092)
- [sodium arsenite results in increased abundance of Arsenic] which results in decreased expression of POMK mRNA (PMID 39836092)
- [[sodium arsenite results in increased abundance of Arsenic] co-treated with [manganese chloride results in increased abundance of Manganese]] results in increased expression of POMP mRNA (PMID 39836092)
- [sodium arsenite results in increased abundance of Arsenic] which results in increased expression of POMP mRNA (PMID 39836092)
- [[sodium arsenite results in increased abundance of Arsenic] co-treated with [manganese chloride results in increased abundance of Manganese]] results in decreased expression of POMT1 mRNA (PMID 39836092)
- [sodium arsenite results in increased abundance of Arsenic] which results in decreased expression of POMT1 mRNA (PMID 39836092)
- PON1 gene SNP affects the susceptibility to Arsenic (PMID 19152805)
- PON1 protein affects the susceptibility to Arsenic (PMID 19371607)
- PON2 gene SNP affects the susceptibility to Arsenic (PMID 19152805)
- [sodium arsenite results in increased abundance of Arsenic] which results in increased expression of PON2 mRNA (PMID 39836092)
- [[sodium arsenite results in increased abundance of Arsenic] co-treated with [manganese chloride results in increased abundance of Manganese]] results in increased expression of POP1 mRNA (PMID 39836092)
- [sodium arsenite results in increased abundance of Arsenic] which results in increased expression of POP1 mRNA (PMID 39836092)
- [[sodium arsenite results in increased abundance of Arsenic] co-treated with [manganese chloride results in increased abundance of Manganese]] results in increased expression of POP4 mRNA (PMID 39836092)
- [sodium arsenite results in increased abundance of Arsenic] which results in increased expression of POP4 mRNA (PMID 39836092)
- [[sodium arsenite results in increased abundance of Arsenic] co-treated with [manganese chloride results in increased abundance of Manganese]] results in increased expression of POPDC1 mRNA (PMID 39836092)
- [sodium arsenite results in increased abundance of Arsenic] which results in increased expression of POPDC1 mRNA (PMID 39836092)
- [sodium arsenate results in increased abundance of Arsenic] which results in increased expression of POPDC3 mRNA (PMID 32525701)
- [[sodium arsenite results in increased abundance of Arsenic] co-treated with [manganese chloride results in increased abundance of Manganese]] results in increased expression of POPDC3 mRNA (PMID 39836092)
- [sodium arsenite results in increased abundance of Arsenic] which results in increased expression of POPDC3 mRNA (PMID 39836092)
- [sodium arsenite results in increased abundance of Arsenic] which results in increased expression of PORCN mRNA (PMID 39836092)
- [[sodium arsenite results in increased abundance of Arsenic] co-treated with [manganese chloride results in increased abundance of Manganese]] results in decreased expression of POSTN mRNA (PMID 39836092)
- [sodium arsenite results in increased abundance of Arsenic] which results in decreased expression of POSTN mRNA (PMID 39836092)
- [sodium arsenite results in increased abundance of Arsenic] which results in decreased expression of POT1 mRNA (PMID 39836092)
- [Arsenic co-treated with Estradiol] results in increased expression of POU5F1 mRNA (PMID 33047385)
- [[sodium arsenite results in increased abundance of Arsenic] co-treated with [manganese chloride results in increased abundance of Manganese]] results in increased expression of PPA1 mRNA (PMID 39836092)
- [Palmitic Acid co-treated with Arsenic] results in increased expression of PPARA mRNA (PMID 33736254)
- [Arsenic results in increased abundance of Cacodylic Acid] which affects the expression of PPARG mRNA (PMID 28793237)
- [sodium arsenite results in increased abundance of Arsenic] which results in decreased expression of PPARG mRNA (PMID 36989998)
- [sodium arsenite results in increased abundance of Arsenic] which results in decreased expression of PPARG protein (PMID 36989998)
- T 0070907 promotes the reaction [Arsenic results in decreased expression of PPARG protein] (PMID 23108036)
- Troglitazone inhibits the reaction [Arsenic results in decreased expression of PPARG mRNA] (PMID 23108036)
- Troglitazone inhibits the reaction [Arsenic results in decreased expression of PPARG protein] (PMID 23108036)
- [sodium arsenite results in increased abundance of Arsenic] which results in increased expression of PPAT mRNA (PMID 39836092)
- [sodium arsenate results in increased abundance of Arsenic] which results in increased expression of PPFIA4 mRNA (PMID 32525701)
- [sodium arsenate results in increased abundance of Arsenic] which results in decreased expression of PPFIBP2 mRNA (PMID 32525701)
- [sodium arsenate results in increased abundance of Arsenic] which results in decreased expression of PPIAP26 mRNA (PMID 32525701)
- [[sodium arsenite results in increased abundance of Arsenic] co-treated with [manganese chloride results in increased abundance of Manganese]] results in increased expression of PPID mRNA (PMID 39836092)
- [sodium arsenite results in increased abundance of Arsenic] which results in increased expression of PPID mRNA (PMID 39836092)
- [[sodium arsenite results in increased abundance of Arsenic] co-treated with [manganese chloride results in increased abundance of Manganese]] results in increased expression of PPIF mRNA (PMID 39836092)
- [sodium arsenite results in increased abundance of Arsenic] which results in increased expression of PPIF mRNA (PMID 39836092)
- [sodium arsenite results in increased abundance of Arsenic] which results in decreased expression of PPIL2 mRNA (PMID 39836092)
- [[sodium arsenite results in increased abundance of Arsenic] co-treated with [manganese chloride results in increased abundance of Manganese]] results in decreased expression of PPIL3 mRNA (PMID 39836092)
- [sodium arsenite results in increased abundance of Arsenic] which results in decreased expression of PPIL3 mRNA (PMID 39836092)
- [sodium arsenite results in increased abundance of Arsenic] which results in increased expression of PPIL4 mRNA (PMID 39836092)
- [[sodium arsenite results in increased abundance of Arsenic] co-treated with [manganese chloride results in increased abundance of Manganese]] results in increased expression of PPIP5K2 mRNA (PMID 39836092)
- [sodium arsenite results in increased abundance of Arsenic] which results in increased expression of PPIP5K2 mRNA (PMID 39836092)
- [[sodium arsenite results in increased abundance of Arsenic] co-treated with [manganese chloride results in increased abundance of Manganese]] results in decreased expression of PPM1B mRNA (PMID 39836092)
- [sodium arsenite results in increased abundance of Arsenic] which results in decreased expression of PPM1B mRNA (PMID 39836092)
- [[sodium arsenite results in increased abundance of Arsenic] co-treated with [manganese chloride results in increased abundance of Manganese]] results in decreased expression of PPM1H mRNA (PMID 39836092)
- [sodium arsenite results in increased abundance of Arsenic] which results in decreased expression of PPM1H mRNA (PMID 39836092)
- [[sodium arsenite results in increased abundance of Arsenic] co-treated with [manganese chloride results in increased abundance of Manganese]] results in decreased expression of PPM1L mRNA (PMID 39836092)
- [sodium arsenite results in increased abundance of Arsenic] which results in decreased expression of PPM1L mRNA (PMID 39836092)
- [[sodium arsenite results in increased abundance of Arsenic] co-treated with [manganese chloride results in increased abundance of Manganese]] results in increased expression of PPME1 mRNA (PMID 39836092)
- [sodium arsenite results in increased abundance of Arsenic] which results in increased expression of PPME1 mRNA (PMID 39836092)
- [[sodium arsenite results in increased abundance of Arsenic] co-treated with [manganese chloride results in increased abundance of Manganese]] results in increased expression of PPP1R10 mRNA (PMID 39836092)
- [sodium arsenite results in increased abundance of Arsenic] which results in increased expression of PPP1R10 mRNA (PMID 39836092)
- [[sodium arsenite results in increased abundance of Arsenic] co-treated with [manganese chloride results in increased abundance of Manganese]] results in increased expression of PPP1R11 mRNA (PMID 39836092)
- [sodium arsenite results in increased abundance of Arsenic] which results in increased expression of PPP1R11 mRNA (PMID 39836092)
- [[sodium arsenite results in increased abundance of Arsenic] co-treated with [manganese chloride results in increased abundance of Manganese]] results in decreased expression of PPP1R16A mRNA (PMID 39836092)
- [sodium arsenite results in increased abundance of Arsenic] which results in decreased expression of PPP1R16A mRNA (PMID 39836092)
- [[sodium arsenite results in increased abundance of Arsenic] co-treated with [manganese chloride results in increased abundance of Manganese]] results in increased expression of PPP1R18 mRNA (PMID 39836092)
- [[sodium arsenite results in increased abundance of Arsenic] co-treated with [manganese chloride results in increased abundance of Manganese]] results in increased expression of PPP1R2 mRNA (PMID 39836092)
- [sodium arsenite results in increased abundance of Arsenic] which results in increased expression of PPP1R2 mRNA (PMID 39836092)
- [[sodium arsenite results in increased abundance of Arsenic] co-treated with [manganese chloride results in increased abundance of Manganese]] results in decreased expression of PPP1R37 mRNA (PMID 39836092)
- [sodium arsenite results in increased abundance of Arsenic] which results in decreased expression of PPP1R37 mRNA (PMID 39836092)
- [[sodium arsenite results in increased abundance of Arsenic] co-treated with [manganese chloride results in increased abundance of Manganese]] results in decreased expression of PPP1R3C mRNA (PMID 39836092)
- [[sodium arsenite results in increased abundance of Arsenic] co-treated with [manganese chloride results in increased abundance of Manganese]] results in increased expression of PPP1R8 mRNA (PMID 39836092)
- [sodium arsenite results in increased abundance of Arsenic] which results in increased expression of PPP1R8 mRNA (PMID 39836092)
- [sodium arsenate results in increased abundance of Arsenic] which results in decreased expression of PPP2CA mRNA (PMID 32525701)
- [[sodium arsenite results in increased abundance of Arsenic] co-treated with [manganese chloride results in increased abundance of Manganese]] results in increased expression of PPP2CB mRNA (PMID 39836092)
- [sodium arsenite results in increased abundance of Arsenic] which results in increased expression of PPP2CB mRNA (PMID 39836092)
- [arsenic trichloride results in increased abundance of Arsenic] which results in decreased expression of PPP2R1A mRNA (PMID 35809665)
- [sodium arsenate results in increased abundance of Arsenic] which results in increased expression of PPP2R2B mRNA (PMID 32525701)
- [[sodium arsenite results in increased abundance of Arsenic] co-treated with [manganese chloride results in increased abundance of Manganese]] results in decreased expression of PPP2R2B mRNA (PMID 39836092)
- [sodium arsenite results in increased abundance of Arsenic] which results in decreased expression of PPP2R2B mRNA (PMID 39836092)
- [sodium arsenite results in increased abundance of Arsenic] which results in decreased expression of PPP2R2C protein (PMID 35513056)
- [sodium arsenite results in increased abundance of Arsenic] which results in decreased expression of PPP2R2D mRNA (PMID 39836092)
- [[sodium arsenite results in increased abundance of Arsenic] co-treated with [manganese chloride results in increased abundance of Manganese]] results in increased expression of PPP2R3A mRNA (PMID 39836092)
- [[sodium arsenite results in increased abundance of Arsenic] co-treated with [manganese chloride results in increased abundance of Manganese]] results in decreased expression of PPP3CB mRNA (PMID 39836092)
- [sodium arsenite results in increased abundance of Arsenic] which results in decreased expression of PPP3CB mRNA (PMID 39836092)
- [sodium arsenite results in increased abundance of Arsenic] which results in increased expression of PPP4R3B mRNA (PMID 39836092)
- [sodium arsenite results in increased abundance of Arsenic] which results in decreased expression of PPP5C protein (PMID 35513056)
- [[sodium arsenite results in increased abundance of Arsenic] co-treated with [manganese chloride results in increased abundance of Manganese]] results in decreased expression of PPP6R3 mRNA (PMID 39836092)
- [sodium arsenite results in increased abundance of Arsenic] which results in decreased expression of PPP6R3 mRNA (PMID 39836092)
- [[sodium arsenite results in increased abundance of Arsenic] co-treated with [manganese chloride results in increased abundance of Manganese]] results in increased expression of PPTC7 mRNA (PMID 39836092)
- [sodium arsenite results in increased abundance of Arsenic] which results in increased expression of PPTC7 mRNA (PMID 39836092)
- [sodium arsenite results in increased abundance of Arsenic] which results in decreased expression of PRCP mRNA (PMID 39836092)
- [sodium arsenate results in increased abundance of Arsenic] which results in decreased expression of PRDM1 mRNA (PMID 32525701)
- [[sodium arsenite results in increased abundance of Arsenic] co-treated with [manganese chloride results in increased abundance of Manganese]] results in increased expression of PRDM10 mRNA (PMID 39836092)
- [Palmitic Acid co-treated with Arsenic] results in increased expression of PRDX1 mRNA (PMID 33736254)
- [[sodium arsenite results in increased abundance of Arsenic] co-treated with [manganese chloride results in increased abundance of Manganese]] results in increased expression of PRDX1 mRNA (PMID 39836092)
- [sodium arsenite results in increased abundance of Arsenic] which results in increased expression of PRDX1 mRNA (PMID 39836092)
- PRDX2 protein affects the metabolism of Arsenic (PMID 18682255)
- [arsenic trichloride results in increased abundance of Arsenic] which results in decreased expression of PRDX3 mRNA (PMID 35809665)
- [sodium arsenite results in increased abundance of Arsenic] which results in increased expression of PRDX3 mRNA (PMID 39836092)
- [sodium arsenite results in increased abundance of Arsenic] which results in increased expression of PRDX4 mRNA (PMID 39836092)
- [[sodium arsenite results in increased abundance of Arsenic] co-treated with [manganese chloride results in increased abundance of Manganese]] results in increased expression of PRDX6 mRNA (PMID 39836092)
- [sodium arsenite results in increased abundance of Arsenic] which results in increased expression of PRDX6 mRNA (PMID 39836092)
- [sodium arsenate results in increased abundance of Arsenic] which results in increased expression of PRELID3A mRNA (PMID 32525701)
- [sodium arsenite results in increased abundance of Arsenic] which results in increased expression of PREX1 mRNA (PMID 39836092)
- [trichostatin A co-treated with Arsenic] results in increased expression of PRF1 protein (PMID 32735129)
- [[sodium arsenite results in increased abundance of Arsenic] co-treated with [manganese chloride results in increased abundance of Manganese]] results in decreased expression of PRICKLE2 mRNA (PMID 39836092)
- [sodium arsenite results in increased abundance of Arsenic] which results in increased expression of PRIM2 mRNA (PMID 39836092)
- [sodium arsenite results in increased abundance of Arsenic] which results in decreased expression of PRKAG2 mRNA (PMID 39836092)
- [sodium arsenite results in increased abundance of Arsenic] which results in decreased expression of PRKCE mRNA (PMID 39836092)
- [sodium arsenite results in increased abundance of Arsenic] which results in increased expression of PRKCH mRNA (PMID 39836092)
- [sodium arsenite results in increased abundance of Arsenic] which results in decreased expression of PRKCI mRNA (PMID 39836092)
- [Coal results in increased abundance of Arsenic] which results in decreased expression of and results in decreased phosphorylation of PRKCQ protein (PMID 28823652)
- [sodium arsenite results in increased abundance of Arsenic] which results in decreased expression of PRKCQ mRNA (PMID 39836092)
- PRKD3 mRNA results in increased susceptibility to Arsenic (PMID 17976673)
- [sodium arsenite results in increased abundance of Arsenic] which results in decreased expression of PRKD3 mRNA (PMID 39836092)
- Curcumin inhibits the reaction [Arsenic results in decreased expression of PRKDC mRNA] (PMID 21332098)
- Curcumin inhibits the reaction [Arsenic results in decreased expression of PRKDC protein] (PMID 21332098)
- PRKDC mRNA results in increased susceptibility to Arsenic (PMID 17976673)
- [[sodium arsenite results in increased abundance of Arsenic] co-treated with [manganese chloride results in increased abundance of Manganese]] results in decreased expression of PRKDC mRNA (PMID 39836092)
- [sodium arsenite results in increased abundance of Arsenic] which results in decreased expression of PRKDC mRNA (PMID 39836092)
- [[sodium arsenite results in increased abundance of Arsenic] co-treated with [manganese chloride results in increased abundance of Manganese]] results in increased expression of PRMT3 mRNA (PMID 39836092)
- [sodium arsenite results in increased abundance of Arsenic] which results in increased expression of PRMT3 mRNA (PMID 39836092)
- [sodium arsenate results in increased abundance of Arsenic] which results in decreased expression of PRMT6 mRNA (PMID 32525701)
- [[sodium arsenite results in increased abundance of Arsenic] co-treated with [manganese chloride results in increased abundance of Manganese]] results in increased expression of PRNP mRNA (PMID 39836092)
- [sodium arsenite results in increased abundance of Arsenic] which results in increased expression of PRNP mRNA (PMID 39836092)
- [[sodium arsenite results in increased abundance of Arsenic] co-treated with [manganese chloride results in increased abundance of Manganese]] results in increased expression of PROCR mRNA (PMID 39836092)
- [sodium arsenite results in increased abundance of Arsenic] which results in increased expression of PROCR mRNA (PMID 39836092)
- [[sodium arsenite results in increased abundance of Arsenic] co-treated with [manganese chloride results in increased abundance of Manganese]] results in increased expression of PROSER1 mRNA (PMID 39836092)
- [sodium arsenite results in increased abundance of Arsenic] which results in increased expression of PROSER1 mRNA (PMID 39836092)
- [sodium arsenite results in increased abundance of Arsenic] which results in increased expression of PRPF18 mRNA (PMID 39836092)
- [[sodium arsenite results in increased abundance of Arsenic] co-treated with [manganese chloride results in increased abundance of Manganese]] results in decreased expression of PRPF19 mRNA (PMID 39836092)
- [sodium arsenite results in increased abundance of Arsenic] which results in increased expression of PRPF38B mRNA (PMID 39836092)
- [[sodium arsenite results in increased abundance of Arsenic] co-treated with [manganese chloride results in increased abundance of Manganese]] results in increased expression of PRPF39 mRNA (PMID 39836092)
